Organism: Homo sapiens
Source: miRTarBase
Content: experimentally tested microRNA to target interactions; genes are those of the organism named

Repressed targets with strong evidence (3):
- DNMT3A (DNA methyltransferase 3 alpha): Luciferase reporter assay, Reporter assay; PMID 21660946
- DNMT3B (DNA methyltransferase 3 beta): Luciferase reporter assay, Reporter assay;Western blot;qRT-PCR; PMID 21660946
- FABP4 (fatty acid binding protein 4): Luciferase reporter assay, Reporter assay; PMID 21660946

Weak evidence from HITS-CLIP, PMID 23313552 (1):
- NR4A3 (nuclear receptor subfamily 4 group A member 3)

Weak evidence from HITS-CLIP, PMID 24374217 (3):
- RBM39 (RNA binding motif protein 39)
- ANKRD42 (ankyrin repeat domain 42)
- PAFAH1B2 (platelet activating factor acetylhydrolase 1b catalytic subunit 2)

Weak evidence from PAR-CLIP, PMID 20371350 (1):
ZWINT

Weak evidence from PAR-CLIP, PMID 22100165 (1):
- HLA-DQB2 (major histocompatibility complex, class II, DQ beta 2)

Weak evidence from PAR-CLIP, PMID 23446348 (1):
- H3C13 (H3 clustered histone 13)

Weak evidence from PAR-CLIP, PMID 23592263 (1):
TGFBR3

microRNA: hsa-miR-369-5p
